Rpl10l (MGI:MGI:3647985)
Organism: Mus musculus
Type: Gene Ontology causal activity model

Other statements:
- Rpl10l (part of cytosolic large ribosomal subunit (part of testis)) [PMID 23500592]